Organism: Homo sapiens
Source: DisGeNet, disease

Members (3):
CACNA1S, KCNE3, SCN4A

Category: Hypokalemic periodic paralysis